TUL1 (SGD:S000001517)
Organism: Saccharomyces cerevisiae S288C
Type: Gene Ontology causal activity model

Annotated activities:
- TUL1 acts in ubiquitin-dependent protein catabolic process via the multivesicular body sorting pathway [PMID 11788821]
- TUL1 acts causally upstream of or within EGAD pathway (part of intracellular sphingolipid homeostasis) [PMID 31368600]
- TUL1 acts in protein ubiquitination [PMID 11788821]
- TUL1 has ubiquitin-protein transferase activity [PMID 11788821]
- TUL1 has zinc ion binding [PMID 30358795]
Other statements:
- TUL1 (located in Golgi apparatus) [PMID 11788821]
- TUL1 (located in fungal-type vacuole) [PMID 26928762]
- TUL1 (part of Dsc E3 ubiquitin ligase complex) [PMID 22681890]